Pathway figure: Network graph representing Pearson correlations between metabolites for NC, PHD, and HD groups (r = ±0.7 to ±0.2) for each pathway
Paper: A systems-level “misunderstanding”: the plasma metabolome in Huntington’s disease. Herminia D Rosas, et al. Ann Clin Transl Neurol. 2015 Jul;2(7):756-768. PMC4531058, F4

Caption: Network graph representing Pearson correlations between metabolites for NC, PHD, and HD groups (r = ±0.7 to ±0.2) for each pathway. Red lines represent negative correlations while blue lines represent positive correlations. These results demonstrate altered relationships amongst metabolites across disease groups, suggesting unique alterations in the feedback control of key enzymatic processes that change with HD progression.
